Candidate Homo sapiens genes, from OCR of the figure and alias matching: PTEN, PDK1, MTOR

Caption: A simplified overview of the PI3K/AKT/mTOR pathway and inhibitors.
Paper: Key signal transduction pathways and crosstalk in cancer: Biological and therapeutic opportunities. Dongliao Fu, et al. Transl Oncol. 2022 Dec;26:101510. PMC9486121, F2
Pathway figure: Key signal transduction pathways and crosstalk in cancer: Biological and therapeutic opportunities
